Hydrochloric Acid
Cavia porcellus, Comparative Toxicogenomics Database, MeSH D006851

Hydrochloric Acid results in decreased expression of protein:
- TAC1 (PMID 19957777)

Interactions in context:
- CHRM1 protein affects the susceptibility to Hydrochloric Acid (PMID 18367213)
- CHRM3 protein affects the susceptibility to Hydrochloric Acid (PMID 18367213)
- TACR1 affects the susceptibility to Hydrochloric Acid (PMID 12212954)
- TACR3 affects the susceptibility to Hydrochloric Acid (PMID 12212954)
